Pathway figure: Scheme for the metabolic activation of 3MI by mouse OM and lung microsomal P450s
Paper: Respective Roles of CYP2A5 and CYP2F2 in the Bioactivation of 3-Methylindole in Mouse Olfactory Mucosa and Lung: Studies Using Cyp2a5-Null and Cyp2f2-Null Mouse Models. Xin Zhou, et al. Drug Metab Dispos. 2012 Apr;40(4):642-647. PMC3310420, F1

Caption: Scheme for the metabolic activation of 3MI by mouse OM and lung microsomal P450s. Pathway A represents dehydrogenation and pathway B represents epoxidation [The figure has been drawn on the basis of the findings in ]. Shaded areas show metabolites preferentially formed by CYP2A5 (blue) or CYP2F2 (green).
